Left side:
- gibberellin A12 [gibberellin A12(2−)]: CHEBI:58627; formula C20H26O4, charge -2; SMILES C=C1C[C@]23C[C@H]1CC[C@H]2[C@]1(C)CCC[C@@](C)(C(=O)[O-])[C@H]1[C@@H]3C(=O)[O-]
- O2 [dioxygen]: CHEBI:15379; formula O2, charge 0; SMILES O=O
- 2 x reduced [2Fe-2S]-[ferredoxin]: GENERIC:10001; reactive part [2Fe-2S](1+) (CHEBI:33738)
- 2 x H(+) [hydron]: CHEBI:15378; formula H, charge 1; SMILES [H+]
Right side:
- gibberellin A15 [gibberellin A15(2−) (diacid form)]: CHEBI:143956; formula C20H26O5, charge -2; SMILES C=C1C[C@]23C[C@H]1CC[C@H]2[C@]1(CO)CCC[C@@](C)(C(=O)[O-])[C@H]1[C@@H]3C(=O)[O-]
- H2O [water]: CHEBI:15377; formula H2O, charge 0; SMILES O
- 2 x oxidized [2Fe-2S]-[ferredoxin]: GENERIC:10000; reactive part [2Fe-2S](2+) (CHEBI:33737)
Reaction SMILES (left to right): [H][C@@]12CC[C@@H]3C[C@]1(CC3=C)[C@@H](C(=O)[O-])[C@@]1([H])[C@@]2(C)CCC[C@@]1(C)C(=O)[O-].S1[Fe]S[Fe+]1.S1[Fe]S[Fe+]1.O=O.[H+].[H+]>>[H][C@@]12CC[C@@H]3C[C@]1(CC3=C)[C@@H](C(=O)[O-])[C@@]1([H])[C@@]2(CO)CCC[C@@]1(C)C(=O)[O-].S1[Fe+]S[Fe+]1.S1[Fe+]S[Fe+]1.[H]O[H]
Status: approved, chemically balanced.

Literature: PMID:27842068, PMID:29517843, PMID:29875256

These participants make up RHEA:61556: gibberellin A12 + 2 reduced [2Fe-2S]-[ferredoxin] + O2 + 2 H(+) = gibberellin A15 + 2 oxidized [2Fe-2S]-[ferredoxin] + H2O
Comment: RHEA:61556 part of RHEA:14585
